Olfr628 (MGI:MGI:3030462)
Organism: Mus musculus
Type: Gene Ontology causal activity model

Annotated activities:
- Or52a24 acts causally upstream of or within sensory perception of smell [PMID 14611657]
- Or52a24 acts causally upstream of or within G protein-coupled receptor signaling pathway [PMID 14611657]
- Or52a24 has olfactory receptor activity [PMID 14611657]
Other statements:
- Or52a24 (located in membrane) [PMID 14611657]